GARP complex
Homo sapiens, CORUM

GARP deficiency results in accumulation of sphingolipid synthesis intermediates and lysosomal dysfunction, indicating that GARP is necessary for sphingolipid homeostasis (PMID:26357016).

Synonyms: Golgi-associated retrograde protein complex; Vps fifty-three complex; VFT complex
Functions: GARP complex; trans-Golgi network; retrograde transport, endosome to Golgi
Disease: People with mutations in VPS53, a subunit of the GARP complex, suffer from a severe neurodegenerative disease known as ‘progressive cerebello-cerebral atrophy type 2’ (PCCA2).
Cell line: HeLa cells
Purification: coimmunoprecipitation
Reference: PMID 20685960

Subunits (4):
- VPS51 (VPS51 subunit of GARP complex): Vacuolar protein sorting-associated protein 51 homolog; 1 copies
- VPS53 (VPS53 subunit of GARP complex): Vacuolar protein sorting-associated protein 53 homolog; 1 copies
- VPS54 (VPS54 subunit of GARP complex): Vacuolar protein sorting-associated protein 54; 1 copies
- VPS52 (VPS52 subunit of GARP complex): Vacuolar protein sorting-associated protein 52 homolog; 1 copies
